Type: protein
Organism: Homo sapiens

Targets:
- [this protein] down-regulates RPL22L1 (indirect). PMID 23990801
- [this protein] is a component of 60S cytosolic large ribosomal subunit (complex). PMID 25901680

Regulator: RPL22
Identifier: P35268
Protein name: Large ribosomal subunit protein eL22